Reaction: NAD+ + H2O + Benzaldehyde <-> NADH + H+ + Benzoate (SABIO-RK)

Ctenopharyngodon idella: L-aminoadipate-semialdehyde dehydrogenase (EC 1.2.1.31), aldh7a1 (P84463). Source: Purification, N-terminal sequence determination and enzymatic characterization of antiquitin from the liver of grass carp (PMID 14602152).
  Benzaldehyde + H2O + NAD+ => Benzoate + H+ + NADH; tissue liver; rate law Michaelis-Menten; pH 9.5, 25 °C; Vmax/Km(Benzaldehyde) 0.0225 l g^-1 s^-1, concentration(NAD+) 0.0025 M, Vmax 1.733e-05 mol s^-1 g^-1, Km(Benzaldehyde) 0.00077 M
Equus caballus: aldehyde dehydrogenase (NAD+) (EC 1.2.1.3), ALDH2 (P12762). Source: Horse liver aldehyde dehydrogenase. Purification and characterization of two isozymes (PMID 1244351).
  H2O + NAD+ + Benzaldehyde => H+ + NADH + Benzoate; tissue liver; rate law Michaelis-Menten; recombinant; pH 7, 25 °C; concentration(NAD+) 0.001 M, Km(Benzaldehyde) 0 to 1e-07 M, Vmax 1.3e-06 mol s^-1 g^-1, concentration(Benzaldehyde) 0.001 M
  Benzaldehyde + NAD+ + H2O => NADH + Benzoate + H+; tissue liver; rate law Michaelis-Menten; recombinant; pH 7, 25 °C; concentration(Benzaldehyde) 0.001 M, Km(Benzaldehyde) 0 to 1e-07 M, Vmax 6.417e-07 mol s^-1 g^-1, concentration(NAD+) 0.001 M
Escherichia coli: aminobutyraldehyde dehydrogenase (EC 1.2.1.19), patD (P77674). Source: Crystal structure and kinetics identify Escherichia coli YdcW gene product as a medium-chain aldehyde dehydrogenase (PMID 15381418).
  NAD+ + H2O + Benzaldehyde => NADH + Benzoate + H+; recombinant; pH 7.7, 22 °C; Km(Benzaldehyde) 0.0001 ± 0.0002 M, concentration(Benzaldehyde) 0 to 0.1 M, concentration(unknown compound) 5e-07 to 1e-06 M, Vmax/Km(Benzaldehyde) 266.7 M^-1 s^-1, Vmax 0.02667 ± 0.001667 s^-1, concentration(NAD+) 0.0005 M
  Benzaldehyde + NAD+ + H2O => H+ + NADH + Benzoate; recombinant; pH 7.7, 22 °C; Km(Benzaldehyde) 0.0005 ± 0.0004 M, concentration(Benzaldehyde) 0 to 0.1 M, Vmax 0.03167 ± 0.001667 s^-1, concentration(unknown compound) 5e-07 to 1e-06 M, concentration(NAD+) 0.0005 M
  H2O + NAD+ + Benzaldehyde => Benzoate + NADH + H+; recombinant; pH 7.7, 22 °C; concentration(unknown compound) 5e-07 to 1e-06 M, concentration(NAD+) 0.0005 M, Km(Benzaldehyde) 0.0007 ± 0.0002 M, Vmax 0.035 ± 0.001667 s^-1, concentration(Benzaldehyde) 0 to 0.1 M
  H2O + NAD+ + Benzaldehyde => H+ + Benzoate + NADH; recombinant; pH 7.7, 22 °C; Km(NAD+) 2.5e-06 ± 4e-06 M, concentration(unknown compound) 5e-07 to 1e-06 M, concentration(Benzaldehyde) 0.005 M, concentration(NAD+) 0 to 0.001 M, Vmax 0.01833 ± 0.0005 s^-1
Homo sapiens: alcohol dehydrogenase (EC 1.1.1.1).
  Benzaldehyde + NAD+ + H2O => NADH + Benzoate + H+; rate law Michaelis-Menten; recombinant; pH 7.4, 25 °C; concentration(NAD+) 0.001 M, Km(Benzaldehyde) 0.00022 M, kcat 0.9 s^-1, concentration(Benzaldehyde) 0 to 0.0004 M
  Benzaldehyde + H2O + NAD+ => NADH + H+ + Benzoate; rate law Michaelis-Menten; recombinant; pH 7.4, 25 °C; Km(NAD+) 7.8e-06 M, concentration(Benzaldehyde) 0.0004 M, concentration(NAD+) 0 to 0.001 M, kcat 0.9 s^-1
Homo sapiens: aldehyde dehydrogenase (NAD+) (EC 1.2.1.3).
  NAD+ + Benzaldehyde + H2O => Benzoate + H+ + NADH; recombinant; pH 8.5, 22 °C; Km(Benzaldehyde) 1.75e-05 M, concentration(NAD+) 0.001 M, concentration(Benzaldehyde) 0 to 0.0001 M
Homo sapiens: aldehyde dehydrogenase (NAD+) (EC 1.2.1.3). Source: Purification and partial characterization of Aldehyde Dehydrogenase from human Erythrocytes (PMID 224930).
  NAD+ + H2O + Benzaldehyde => NADH + Benzoate; tissue erythrocyte; pH 7.4, 22 °C; Vmax 1.35e-06 mol s^-1 g^-1, concentration(NAD+) 0.001 M, Km(Benzaldehyde) 6.5e-07 M
Homo sapiens: aldehyde dehydrogenase (NAD+) (EC 1.2.1.3). Source: Isolation and characterization of human liver aldehyde dehydrogenase (PMID 4387261).
  NAD+ + H2O + Benzaldehyde => Benzoate + NADH + H+; tissue liver; rate law Michaelis-Menten; pH 7.2, 25 °C; Km(Benzaldehyde) 5.2e-07 M, Vmax 3e-08 mol s^-1 g^-1, concentration(NAD+) 0.006 M
  NAD+ + Benzaldehyde + H2O => NADH + H+ + Benzoate; tissue liver; rate law Michaelis-Menten; pH 9.6, 25 °C; concentration(NAD+) 0.006 M, Km(Benzaldehyde) 3.1e-07 M, Vmax 1.467e-07 mol s^-1 g^-1
  Benzaldehyde + H2O + NAD+ => Benzoate + H+ + NADH; tissue liver; rate law Michaelis-Menten; pH 9.6, 25 °C; concentration(Benzaldehyde) 1 M, Vmax 1.467e-07 mol s^-1 g^-1, Km(NAD+) 0.0004 M
Homo sapiens: aldehyde dehydrogenase (NAD+) (EC 1.2.1.3), ALDH2 (P05091). Source: Kinetics and Specificity of Human Liver Aldehyde Dehydrogenases toward Aliphatic, Aromatic, and Fused Polycyclic Aldehydes (PMID 8605195).
  Benzaldehyde + NAD+ + H2O => NADH + H+ + Benzoate; tissue liver; pH 9.5, 25 °C; Km(Benzaldehyde) 1.8e-08 ± 2e-09 M, kcat 5.833 ± 0.5 s^-1
Homo sapiens: aldehyde dehydrogenase (NAD+) (EC 1.2.1.3), ALDH7A1 (P49419). Source: Aldehyde dehydrogenase 7A1 (ALDH7A1) is a novel enzyme involved in cellular defense against hyperosmotic stress (PMID 20207735).
  H2O + NAD+ + Benzaldehyde => H+ + NADH + Benzoate; rate law Michaelis-Menten; recombinant; pH 8, 25 °C; Vmax 2.087e-06 ± 1.1e-07 mol s^-1 g^-1, concentration(NAD+) 0.001 M, Vmax/Km(Benzaldehyde) 0.004 l g^-1 s^-1, Km(Benzaldehyde) 0.0005302 ± 8.63e-05 M
Homo sapiens: long-chain-aldehyde dehydrogenase (EC 1.2.1.48). Source: Human liver fatty aldehyde dehydrogenase: microsomal localization, purification, and biochemical characterization (PMID 9133646).
  H2O + NAD+ + Benzaldehyde => Benzoate + NADH; tissue liver; pH 9.8, 37 °C; Km(Benzaldehyde) 0.00144 M, concentration(unknown compound) 0.005 mg/ml, Vmax/Km(Benzaldehyde) 0 to 1.65 l g^-1 s^-1, Vmax 3.333e-05 mol s^-1 g^-1, concentration(NAD+) 0.0015 M
Homo sapiens: aldehyde dehydrogenase [NAD(P)+] (EC 1.2.1.5).
  Benzaldehyde + H2O + NAD+ => NADH + Benzoate + H+; rate law Michaelis-Menten; pH 8.1, 37 °C; concentration(Benzaldehyde) 0.0001 to 0.004 M, concentration(NAD+) 0.001 M, Km(Benzaldehyde) 0.00064 M, Vmax/Km(Benzaldehyde) 0.4333 l g^-1 s^-1, Vmax 0.0002817 mol s^-1 g^-1
  Benzaldehyde + NAD+ + H2O => H+ + NADH + Benzoate; rate law Michaelis-Menten; pH 8.1, 37 °C; concentration(NAD+) 0.001 M, Km(Benzaldehyde) 0.000505 M, Vmax/Km(Benzaldehyde) 1.05 l g^-1 s^-1, specific enz. activity 7.692e-08 mol s^-1 g^-1, Vmax 0.0005333 mol s^-1 g^-1, concentration(Benzaldehyde) 0.0001 to 0.004 M
  Benzaldehyde + NAD+ + H2O => Benzoate + NADH + H+; rate law Michaelis-Menten; pH 8.1, 37 °C; concentration(NAD+) 2e-05 to 0.001 M, Vmax/Km(NAD+) 0.6833 l g^-1 s^-1, concentration(Benzaldehyde) 0.004 M, Km(NAD+) 0.00055 M, Vmax 0.0003716 mol s^-1 g^-1
  NAD+ + H2O + Benzaldehyde => Benzoate + H+ + NADH; rate law Michaelis-Menten; pH 8.1, 37 °C; concentration(NAD+) 2e-05 to 0.001 M, Vmax/Km(NAD+) 8.2 l g^-1 s^-1, Vmax 0.0004432 mol s^-1 g^-1, concentration(Benzaldehyde) 0.004 M, Km(NAD+) 5.4e-05 M
Homo sapiens: aldehyde dehydrogenase [NAD(P)+] (EC 1.2.1.5). Source: Identification and characterization of a novel class 3 aldehyde dehydrogenase overexpressed in a human breast adenocarcinoma cell line exhibiting oxazaphosphorine-specific acquired resistance (PMID 8328987).
  Benzaldehyde + NAD+ + H2O => NADH + H+ + Benzoate; tissue breast
  Benzaldehyde + NAD+ + H2O => H+ + Benzoate + NADH; tissue lung
  Benzaldehyde + H2O + NAD+ => H+ + NADH + Benzoate; tissue liver
  values for wildtype ALDH class 3, pH 8.1, 37.0 °C: Km(Benzaldehyde) 0.00064 M, Km(Benzaldehyde) 0.000505 M, Km(NAD+) 0.00055 M, Km(NAD+) 5.4e-05 M
Mus musculus: aldehyde dehydrogenase [NAD(P)+] (EC 1.2.1.5), Aldh1a3 (Q9JHW9). Source: Characterization of retinaldehyde dehydrogenase 3 (PMID 16241904).
  Benzaldehyde + NAD+ + H2O => H+ + Benzoate + NADH; rate law Michaelis-Menten; recombinant; pH 8.5, 37 °C; concentration(unknown compound) 2e-09 to 2e-07 M, kcat/Km(Benzaldehyde) 1900 M^-1 s^-1, kcat 0.2 s^-1, Km(Benzaldehyde) 0.000103 M, concentration(Benzaldehyde) 0 to 0.0001 M, concentration(NAD+) 0.0005 M
Rattus norvegicus: aldehyde dehydrogenase (NAD+) (EC 1.2.1.3).
  NAD+ + Benzaldehyde + H2O => Benzoate + NADH + H+; rate law Michaelis-Menten; pH 9.6, 25 °C; Vmax 4e-06 mol s^-1 g^-1, concentration(NAD+) 0.001 M, Km(Benzaldehyde) 0.000156 M
Rattus norvegicus: aldehyde dehydrogenase (NAD+) (EC 1.2.1.3), Aldh1a7 (P13601). Source: Rat liver constitutive and phenobarbital-inducible cytosolic aldehyde dehydrogenases are highly homologous proteins that function as distinct isozymes (PMID 10998257).
  NAD+ + H2O + Benzaldehyde => NADH + H+ + Benzoate; tissue liver; recombinant; pH 8.8, 24 °C; concentration(Benzaldehyde) 9e-06 to 3e-05 M, Km(Benzaldehyde) 4.7e-06 M, kcat 0.39 s^-1, concentration(unknown compound) 0.005 mg/ml, concentration(NAD+) 0.0005 M, kcat/Km(Benzaldehyde) 8.3e+04 M^-1 s^-1
Rattus norvegicus: aldehyde dehydrogenase (NAD+) (EC 1.2.1.3), Aldh1a1 (P51647). Source: Rat liver constitutive and phenobarbital-inducible cytosolic aldehyde dehydrogenases are highly homologous proteins that function as distinct isozymes (PMID 10998257).
  NAD+ + Benzaldehyde + H2O => NADH + Benzoate + H+; tissue liver; recombinant; pH 8.8, 22 °C; concentration(Benzaldehyde) 5e-07 to 1.8e-06 M, concentration(NAD+) 0.0005 M, concentration(unknown compound) 0.025 mg/ml, Km(Benzaldehyde) 1.2e-07 M, kcat 0.12 s^-1, kcat/Km(Benzaldehyde) 1e+06 M^-1 s^-1
Rattus norvegicus: aldehyde dehydrogenase (NAD+) (EC 1.2.1.3), Aldh1a1 (P51647). Source: Involvement of serine 74 in the enzyme-coenzyme interaction of rat liver mitochondrial aldehyde dehydrogenase (PMID 8043582).
  NAD+ + Benzaldehyde + H2O => H+ + NADH + Benzoate; tissue liver; rate law Michaelis-Menten; recombinant; pH 7.4, 25 °C; Vmax 1.2e-06 mol s^-1 g^-1, Km(Benzaldehyde) 1e-07 M, Vmax/Km(Benzaldehyde) 12 l g^-1 s^-1
  H2O + NAD+ + Benzaldehyde => Benzoate + NADH + H+; tissue liver; Km(Benzaldehyde) 2e-07 M, Vmax 1.167e-07 mol s^-1 g^-1, Vmax/Km(Benzaldehyde) 0.5833 l g^-1 s^-1
Rattus norvegicus: aldehyde dehydrogenase [NAD(P)+] (EC 1.2.1.5).
  H2O + NAD+ + Benzaldehyde => H+ + Benzoate + NADH; rate law Michaelis-Menten; pH 9.6, 25 °C; Km(Benzaldehyde) 0.000124 M, Vmax 1.47e-05 mol s^-1 g^-1, concentration(NAD+) 0.001 M
Saccharomyces cerevisiae: aldehyde dehydrogenase [NAD(P)+] (EC 1.2.1.5).
  NAD+ + H2O + Benzaldehyde => NADH + Benzoate + H+; pH 8, 25 °C; concentration(NAD+) 0 to 0.001 M, Km(NAD+) 2e-05 M, concentration(Benzaldehyde) 0.0006 M, concentration(K+) 0.2 M
  H2O + Benzaldehyde + NAD+ => H+ + Benzoate + NADH; pH 8, 25 °C; concentration(NAD+) 0.001 M, concentration(K+) 0.2 M, Km(Benzaldehyde) 7e-06 M
  H2O + Benzaldehyde + NAD+ => H+ + NADH + Benzoate; rate law Competitive inhibition; pH 8, 25 °C; concentration(K+) 0.2 M, Ki(Arsenite) 0.0002 M, concentration(NAD+) 0 to 0.001 M, concentration(Benzaldehyde) 0.0006 M
Streptomyces cattleya: fluoroacetaldehyde dehydrogenase (EC 1.2.1.69), SCAT_0945 (F8JX40). Source: Isolation of an aldehyde dehydrogenase involved in the oxidation of fluoroacetaldehyde to fluoroacetate in Streptomyces cattleya (PMID 11571203).
  H2O + Benzaldehyde + NAD+ => Benzoate + NADH + H+; rate law Michaelis-Menten; pH 9, 25 °C; Km(Benzaldehyde) 0.00032 M, concentration(NAD+) 0.001 M, concentration(Benzaldehyde) 5e-05 to 0.001 M, Vmax 1.65e-06 katal g^-1